Organism: Bacillus subtilis 168
Source: SubtiWiki

Repressed targets (41):
- sigK (BSU_25760), RNA polymerase sporulation-specific sigma factor(sigma-K) (5' part of the gene)
Operon comFA-comFB-comFC-yvyF-flgM-flgN-flgK-flgL-yviE-fliW-csrA
  - comFA (BSU_35470), ATP-binding protein
  - comFB (BSU_35460), negative effector of motility
  - comFC (BSU_35450), ssDNA-binding protein
  - yvyF (BSU_35440), unknown
  - flgM (BSU_35430), anti-SigD
  - flgN (BSU_35420), flagellar filament assembly protein
  - flgK (BSU_35410), flagellar hook-filament junction proteins
  - flgL (BSU_35400), flagellar hook-filament junction proteins
  - yviE (BSU_35390), unknown
  - fliW (BSU_35380), flagellar assembly factor, CsrA antagonist
  - csrA (BSU_35370), RNA chaperone, motility regulator
Operon bacA-bacB-bacC-bacD-bacE-bacF
  - bacA (BSU_37740), anticapsin biosynthesis protein, prephenate decarboxylase
  - bacB (BSU_37730), oxidase
  - bacC (BSU_37720), dihydroanticapsin 7-dehydrogenase
  - bacD (BSU_37710), alanine-anticapsin ligase
  - bacE (BSU_37700), efflux protein for bacilysin excretion
  - bacF (BSU_37690), pyridoxal 5-phosphate-dependent stereospecific aminotransferase
Operon yvmC-cypX
  - yvmC (BSU_35070), cyclodipeptide synthase
  - cypX (BSU_35060), cytochrome P450, cyclo-l-leucyl-l-leucyl dipeptide oxidase
- aprE (BSU_10300), extracellular alkaline serine protease (subtilisin E)
Operon sinI-sinR
  - sinI (BSU_24600), antagonist of SinR
  - sinR (BSU_24610), transcriptional regulator (Xre family)
- braB (BSU_29600), branched-chain amino acid transporter
Operon phoP-phoR
  - phoP (BSU_29110), two-component response regulator (OmpR family)
  - phoR (BSU_29100), two-component sensor kinase
- epr (BSU_38400), minor extracellular serine protease
- nprE (BSU_14700), extracellular neutral protease B
- dtpT (BSU_03670), peptide transporter
- hag (BSU_35360), flagellin protein
Operon appD-appF-appA/1-appA/2-appB-appC
  - appD (BSU_11360), oligopeptide ABC transporter (ATP-binding protein))
  - appF (BSU_11370), oligopeptide ABC transporter (ATP-binding protein)
  - appA/1 (BSU_11381), oligopeptide ABC transporter
  - appA/2 (BSU_11382), oligopeptide ABC transporter
  - appB (BSU_11390), oligopeptide ABC transporter (permease)
  - appC (BSU_11400), oligopeptide ABC transporter (permease)
Operon oppA-oppB-oppC-oppD-oppF
  - oppA (BSU_11430), oligopeptide ABC transporter (binding protein)
  - oppB (BSU_11440), oligopeptide ABC transporter (permease)
  - oppC (BSU_11450), oligopeptide ABC transporter (permease)
  - oppD (BSU_11460), oligopeptide ABC transporter (ATP-binding protein)
  - oppF (BSU_11470), oligopeptide ABC transporter (ATP-binding protein)

Regulon: scoC regulon
transcriptional repressor (MarR family)
Regulator gene: transcriptional regulator of extracellular protease production, sporulation and bacilysin production (MarR family)
Function: transition state regulator
Locus: BSU_09990
